acetylenedicarboxylate decarboxylase
Rhea reaction RHEA:17733

Enzyme classification: EC 4.1.1.78, acetylenedicarboxylate decarboxylase
Equation: acetylenedicarboxylate + H2O + H(+) = pyruvate + CO2
Participants:
- acetylenedicarboxylate [acetylenedicarboxylate(2−)]: CHEBI:15357; formula C4O4, charge -2; SMILES O=C([O-])C#CC(=O)[O-]
- H2O [water]: CHEBI:15377; formula H2O, charge 0; SMILES O
- H(+) [hydron]: CHEBI:15378; formula H, charge 1; SMILES [H+]
- pyruvate: CHEBI:15361; formula C3H3O3, charge -1; SMILES CC(=O)C(=O)[O-]
- CO2 [carbon dioxide]: CHEBI:16526; formula CO2, charge 0; SMILES O=C=O
Reaction SMILES (left to right): O=C([O-])C#CC(=O)[O-].[H]O[H].[H+]>>CC(=O)C(=O)[O-].O=C=O
Status: approved, chemically balanced.
Gene Ontology function: GO:0050476 acetylenedicarboxylate decarboxylase activity
Cross-references: MetaCyc 4.1.1.78-RXN; KEGG R00218

Literature: PMID:13575441
